Cell type: Bundle sheath, tissue not stated
Species: Oryza sativa
Database: GreenCells
Tissue: tissue not stated

Published markers (5):
- LOC_Os02g56310: -; PCMDB
- LOC_Os05g25840: -; PCMDB
- LOC_Os06g48810: -; PCMDB
- LOC_Os10g39440: -; PCMDB
- LOC_Os10g42710: -; PCMDB
